Reaction: Decanoyl-CoA + Ferricenium hexafluorophosphate <-> trans-Dec-2-enoyl-CoA + Ferrocene + Hexafluorophosphate (SABIO-RK)

Homo sapiens: medium-chain-acyl-CoA dehydrogenase (EC 1.3.8.7), ACADM (P11310). Source: Recombinant Human Liver Medium-Chain Acyl-CoA Dehydrogenase: Purification, Charaterization, and Mechanism of Interactions with Functionally Diverse C8-CoA Molecules (PMID 7578106).
  - Decanoyl-CoA + Ferricenium hexafluorophosphate => Ferrocene + Hexafluorophosphate + trans-Dec-2-enoyl-CoA; tissue liver; recombinant; pH 7.6, 25 °C; Km(Decanoyl-CoA) 2.9e-06 ± 3e-07 M, concentration(Ferricenium hexafluorophosphate) 0.00025 to 0.00035 M, kcat 7.4 ± 0.3 s^-1
Homo sapiens: medium-chain-acyl-CoA dehydrogenase (EC 1.3.8.7), ACADM (P11310). Source: Medium-Long-Chain Chimeric Human Acyl-Coa Dehydrogenase: Medium-Chain Enzyme with the Active Center Base Arrangement of Long-Chain Acyl-CoA Dehydrogenase (PMID 8823175).
  - Ferricenium hexafluorophosphate + Decanoyl-CoA => Ferrocene + trans-Dec-2-enoyl-CoA + Hexafluorophosphate
  - Ferricenium hexafluorophosphate + Decanoyl-CoA => trans-Dec-2-enoyl-CoA + Hexafluorophosphate + Ferrocene; recombinant; pH 7.6, 25 °C; Km(Decanoyl-CoA) 2.5e-06 M, Vmax/Km(Decanoyl-CoA) 3.867e+06 M^-1 s^-1, Vmax 9.667 s^-1, concentration(Ferricenium hexafluorophosphate) 0.0002 M
  - Decanoyl-CoA + Ferricenium hexafluorophosphate => Hexafluorophosphate + trans-Dec-2-enoyl-CoA + Ferrocene
  - Ferricenium hexafluorophosphate + Decanoyl-CoA => Hexafluorophosphate + trans-Dec-2-enoyl-CoA + Ferrocene
Homo sapiens: long-chain-acyl-CoA dehydrogenase (EC 1.3.8.8), ACADL (P28330). Source: Medium-Long-Chain Chimeric Human Acyl-Coa Dehydrogenase: Medium-Chain Enzyme with the Active Center Base Arrangement of Long-Chain Acyl-CoA Dehydrogenase (PMID 8823175).
  - Decanoyl-CoA + Ferricenium hexafluorophosphate => Ferrocene + Hexafluorophosphate + trans-Dec-2-enoyl-CoA; recombinant; pH 7.6, 25 °C; Vmax 11.67 s^-1, Km(Decanoyl-CoA) 1e-05 M, Vmax/Km(Decanoyl-CoA) 1.167e+06 M^-1 s^-1, concentration(Ferricenium hexafluorophosphate) 0.0002 M
Sus scrofa: medium-chain-acyl-CoA dehydrogenase (EC 1.3.8.7), ACADM (P41367). Source: Recombinant Human Liver Medium-Chain Acyl-CoA Dehydrogenase: Purification, Charaterization, and Mechanism of Interactions with Functionally Diverse C8-CoA Molecules (PMID 7578106).
  - Ferricenium hexafluorophosphate + Decanoyl-CoA => trans-Dec-2-enoyl-CoA + Ferrocene + Hexafluorophosphate; tissue kidney; pH 7.6, 25 °C; concentration(Ferricenium hexafluorophosphate) 0.00025 to 0.00035 M, kcat 8.6 ± 0.1 s^-1, Km(Decanoyl-CoA) 9.4e-07 ± 6e-08 M